# metZWV

Organism: Escherichia coli K-12 MG1655
Source: RegulonDB 14.5
Location: 2947387-2947683, forward strand
Promoter sequences: the transcription start is the capital letter

Genes in order:
1. metZ (b2814): tRNA-initiator Met(CAU)
2. metW (b2815): tRNA-initiator Met(CAU)
3. metV (b2816): tRNA-initiator Met(CAU)

Transcription units:
- metZ, metW, metV, from promoter metZp (sigma70), start -5 from metZ, sequence tccgtgatcggggtaaaaaaaaggttgcatgaaaacgcgagcggagtatagtgcgcatccAcggacgcggggtggagcagc; repressed by ppGpp; ends at a mapped terminator. Strong evidence, PMID 2843439.
